Zur - Desulfovibrionales
Desulfovibrionales, RegPrecise 3

Biological process: Zinc homeostasis
Effector: Zinc ion, (Zn2+)
Regulator family: FUR
Regulator type: Transcription factor
Regulation mode: repressor
Genomes: Desulfovibrio desulfuricans G20 (4 genes); Desulfovibrio vulgaris Hildenborough (4 genes); Desulfovibrio vulgaris str. Miyazaki F (3 genes); Desulfomicrobium baculatum DSM 4028 (2 genes); Desulfovibrio salexigens DSM 2638 (2 genes); Desulfovibrio magneticus RS-1 (1 genes)
Most common sites: ATGCAACTGAGTTGCAT, ATGCAACAGTGTTGCAT, ATGCAACAGAGTTGCAT, ATGCAATCCTGTTGCAT, ATGAATAAAAGTTGCAT, ATGCAACTTTGTTGCAT

Regulated gene orthologs, most conserved first:
- znuA (Zinc ABC transporter, periplasmic-binding protein ZnuA): 5 of 6 genomes (Dde_2208, DVU1343, DvMF_0119, Dbac_0624, DMR_26850)
- znuC (Zinc ABC transporter, ATP-binding protein ZnuC): 5 of 6 genomes (Dde_2209, DVU1342, DvMF_0118, Dbac_0623, Desal_1080)
- znuB (Zinc ABC transporter, inner membrane permease protein ZnuB): 4 of 6 genomes (Dde_2210, DVU1341, DvMF_0117, Desal_1081)
- zur (Zinc uptake regulation protein Zur): 2 of 6 genomes (Dde_2211, DVU1340)
